Target: TMEM30B
Organism: Homo sapiens
Identifier: Q3MIR4
Protein name: Cell cycle control protein 50B

Regulation collected from pathway and interaction resources:
1. DLX5 (Homeobox protein DLX-5) induces transcription of TMEM30B [Pavlidis2021; PMID 18697905]
2. Binding partners, no direction known: ATP8B1 [HINT, IntAct; PMID 20947505, 20961850, 21914794, 35349344]; ATP8B2 [HINT, IntAct; PMID 20947505, 20961850]

Intercellular roles and location: intracellular, plasma membrane, transmembrane, transporter